(8R)-8-hydroxynonanoyl-CoA + O2 = (2E,8R)-8-hydroxynonenoyl-CoA + H2O2
Rhea reaction RHEA:66208

Participants:
- (8R)-8-hydroxynonanoyl-CoA [(8R)-8-hydroxynonanoyl-CoA(4−)]: CHEBI:166978; formula C30H48N7O18P3S, charge -4; SMILES C[C@@H](O)CCCCCCC(=O)SCCNC(=O)CCNC(=O)[C@H](O)C(C)(C)COP(=O)([O-])OP(=O)([O-])OC[C@H]1O[C@@H](n2cnc3c(N)ncnc32)[C@H](O)[C@@H]1OP(=O)([O-])[O-]
- O2 [dioxygen]: CHEBI:15379; formula O2, charge 0; SMILES O=O
- (2E,8R)-8-hydroxynonenoyl-CoA [(2E,8R)-8-hydroxynon-2-enoyl-CoA(4−)]: CHEBI:166979; formula C30H46N7O18P3S, charge -4; SMILES C[C@@H](O)CCCC/C=C/C(=O)SCCNC(=O)CCNC(=O)[C@H](O)C(C)(C)COP(=O)([O-])OP(=O)([O-])OC[C@H]1O[C@@H](n2cnc3c(N)ncnc32)[C@H](O)[C@@H]1OP(=O)([O-])[O-]
- H2O2 [hydrogen peroxide]: CHEBI:16240; formula H2O2, charge 0; SMILES OO
Reaction SMILES (left to right): C[C@@H](O)CCCCCCC(=O)SCCNC(=O)CCNC(=O)[C@H](O)C(C)(C)COP(=O)([O-])OP(=O)([O-])OC[C@H]1O[C@@H](N2C=NC3=C2N=CN=C3N)[C@H](O)[C@@H]1OP(=O)([O-])[O-].O=O>>C[C@@H](O)CCCC/C=C/C(=O)SCCNC(=O)CCNC(=O)[C@H](O)C(C)(C)COP(=O)([O-])OP(=O)([O-])OC[C@H]1O[C@@H](N2C=NC3=C2N=CN=C3N)[C@H](O)[C@@H]1OP(=O)([O-])[O-].[H]OO[H]
Status: approved, chemically balanced.
Gene Ontology function: GO:0003997 acyl-CoA oxidase activity
Specific form of: a 2,3-saturated acyl-CoA + O2 = a (2E)-enoyl-CoA + H2O2 (RHEA:38959)

Enzymes curated in Swiss-Prot (1 proteins, 1 organisms):
- Caenorhabditis elegans: acox-1.1, Acyl-coenzyme A oxidase acox-1.1 (O62140; experimental; PMID:25775534)

Literature: PMID:25775534
